EC 2.3.1.45: N-acetylneuraminate 7-O(or 9-O)-acetyltransferase (BRENDA) (part 1 of 2)
Reaction: acetyl-CoA + N-acetylneuraminate = CoA + N-acetyl-7-O(or 9-O)-acetylneuraminate
Class: Transferases > Acyltransferases > Transferring groups other than aminoacyl groups
Synonyms: 7(9)-OAT, acetyl-CoA:N-acetylneuraminate-7- and/or 8-O-acetyltransferase, acetyl-CoA:N-acetylneuraminate-7- or 8-O-acetyltransferase, acetyl-CoA:N-acetylneuraminate-9(7)-O-acetyltransferase, acetyl-CoA:N-acetylneuraminate-9(or7)-O-acetyltransferase, acetyltransferase, N-acetylneuraminate 9(7)-O-, CASD1, glycoprotein 7(9)-O-acetyltransferase, group B streptococcal sialic acid O-acetyltransferase, More, N-acetylneuraminate 7(8)-O-acetyltransferase, N-acetylneuraminate 7,8-O-acetyltransferase, N-acetylneuraminate 9(7)-O-acetyltransferase, N-acetylneuraminate O7-(or O9-)acetyltransferase, NeuD, NeuD O-acetyltransferase, OAT, Sia O-acetyltransferase, sialate O-acetyltransferase, sialate-7(9)-O-acetyltransferase, sialate-O-acetyl transferase, sialate-O-acetyltransferase, SOAT

Protein:
- Asteroideae, Bos taurus, Equus caballus, Oryctolagus cuniculus, Rattus norvegicus, Sus scrofa, Homo sapiens, Cavia porcellus, Mus musculus, Campylobacter jejuni, Escherichia coli, Campylobacter jejuni ATCC 43446 [Schauer 1987, Schauer 1970b, Diaz 1989, Corfield 1976, Schauer 1971, Shi 1998, Shen 2002, Butor 1993, Vandamme-Feldhaus 1998, Shen 2004a, Shen 2004b, Lrhorfi 2007, Tiralongo 2004, Mandal 2008, Srinivasan 2008, Yanguas-Casas 2019]
- Group B Streptococcus, GBS; Streptococcus sp. [Weiman 2009]
- group B, serotype III GBS strain COH1, gene neuD; Streptococcus sp. [Lewis 2006]
- guinea pig; Cavia porcellus [Srinivasan 2008]
- ox; Bos taurus [Schauer 1970a]
- CAS1 (Q8WZ77); Homo sapiens [Arming 2011]
- CASD1 (Q96PB1); Homo sapiens [Baumann 2015, Cavdarli 2020, Barnard 2019]
- neuD (Q46674) (strain ATCC 23511, gene neuD); Escherichia coli [Lewis 2006]
- Q9L9Q2 (strain ATCC 43446; strain ATCC 43446); Campylobacter jejuni [Houliston 2006]

Reaction and mechanism:
- acetyl-CoA + N-acetylneuraminate = CoA + N-acetyl-7-O(or 9-O)-acetylneuraminate (7-O-acetyl groups can migrate to the 9-position); Rattus norvegicus, Sus scrofa, Bos taurus, Oryctolagus cuniculus, Equus caballus, Asteroideae [Schauer 1987, Diaz 1989, Butor 1993, Vandamme-Feldhaus 1998]

Natural substrates and products:
- 5-N-acetyl-9-O-acetyl-neuraminic acid can be transferred from neo-synthesised CMP-Neu5,9Ac2 to various endogenous glycoproteins in the same Golgi vesicles; Homo sapiens [Shen 2004b]
- Escherichia coli K1, a leading cause of neonatal sepsis and meningitis, expresses a surface CPS containing Neu5Ac, further modified this Sia by O-acetylation; Escherichia coli [Lewis 2006]
- Golgi O-acetylation pathway, overview, reaction mechanism and supply of acetyl-CoA for the acetylation within the Golgi lumen, one acceptor substrate is GD3, overview; Cavia porcellus [Tiralongo 2004]
- Golgi O-acetylation pathway, overview, reaction mechanism and supply of acetyl-CoA for the acetylation within the Golgi lumen, overview; Rattus norvegicus, Bos taurus, Equus caballus [Tiralongo 2004]
- Golgi O-acetylation pathway, overview, the enzyme is involved in cancer development, enzyme role in regulation, the enzyme colaborates with the sialate O-acetylesterase, overview, reaction mechanism and supply of acetyl-CoA for the acetylation within the Golgi lumen, overview; Homo sapiens [Tiralongo 2004]
- Golgi O-acetylation pathway, overview, the enzyme is involved in cancer development, overview, reaction mechanism and supply of acetyl-CoA for the acetylation within the Golgi lumen, overview; Mus musculus [Tiralongo 2004]
- NeuD O-acetyltransferase plays roles in both sialic acid biosynthesis and regulation of the O-acetyl modification; Streptococcus sp. [Weiman 2009]
- enzyme CASD1 mediates 9-O-acetylation of cellular sialoglycans and sialoglycoconjugates; Homo sapiens [Baumann 2015]
- the O-acetylation of sialic acids in various positions is a frequent modification of these residues in glycoproteins and glycolipids, sialic acid O-acetylation is involved in the regulation of many cell biological and pathophysiological events; Bos taurus [Lrhorfi 2007]
- the enzyme is involved in the lipo-oligosaccharide biosynthesis, and in production of sialylated outer core structures that mimic host gangliosides, implicated in triggering the onset of Guillain-Barré syndrome; Campylobacter jejuni [Houliston 2006]
- acetyl-CoA + 5-N-acetylneuraminic acid -> CoA + 5-N-acetyl-7-O-acetyl-neuraminate (tissue- and cell type-specific modification of sialic acids, often in a development-dependent manner, plays a pivotal role in modulating various biological processes); Cavia porcellus, Mus musculus, Rattus norvegicus, Bos taurus, Equus caballus [Tiralongo 2004]
- acetyl-CoA + 5-N-acetylneuraminic acid -> CoA + 5-N-acetyl-8-O-acetyl-neuraminate (tissue- and cell type-specific modification of sialic acids, often in a development-dependent manner, plays a pivotal role in modulating various biological processes); Cavia porcellus, Rattus norvegicus, Bos taurus, Equus caballus [Tiralongo 2004]
- acetyl-CoA + 5-N-acetylneuraminic acid -> CoA + 5-N-acetyl-8-O-acetyl-neuraminate (tissue- and cell type-specific modification of sialic acids, often in a development-dependent manner, plays a pivotal role in modulating various biological processes, e.g. in regulation of cancer development via GD3-O-acetylation, overview); Mus musculus [Tiralongo 2004]
- acetyl-CoA + 5-N-acetylneuraminic acid -> CoA + 5-N-acetyl-9-O-acetyl-neuraminate (tissue- and cell type-specific modification of sialic acids, often in a development-dependent manner, plays a pivotal role in modulating various biological processes); Cavia porcellus, Mus musculus, Rattus norvegicus, Bos taurus, Equus caballus [Tiralongo 2004]
- acetyl-CoA + CMP-5-N-acetylneuraminate -> CoA + CMP-5-N-acetyl-9-O-acetylneuraminate; Homo sapiens [Cavdarli 2020]
- acetyl-CoA + CMP-5-N-acetylneuraminic acid -> CoA + CMP-5-N-acetyl-7-O-acetyl-neuraminate (tissue- and cell type-specific modification of sialic acids, often in a development-dependent manner, plays a pivotal role in modulating various biological processes); Homo sapiens [Tiralongo 2004]
- acetyl-CoA + CMP-5-N-acetylneuraminic acid -> CoA + CMP-5-N-acetyl-8-O-acetyl-neuraminate (tissue- and cell type-specific modification of sialic acids, often in a development-dependent manner, plays a pivotal role in modulating various biological processes, e.g. terminal alpha2,8-linked sialic acid occurs on the glycerol side chain of GD3, where it reverses FAS-mediated apoptotic effects, suggesting a role of GD3 O-acetylation in regulating induced apoptosis, GD2 O-acetylation is oberseved in breast cancer); Homo sapiens [Tiralongo 2004]
- acetyl-CoA + CMP-5-N-acetylneuraminic acid -> CoA + CMP-5-N-acetyl-9-O-acetyl-neuraminate (tissue- and cell type-specific modification of sialic acids, often in a development-dependent manner, plays a pivotal role in modulating various biological processes, e.g. via 9-O-acetylation on colonic mucins, overview); Homo sapiens [Tiralongo 2004]
- acetyl-CoA + CMP-N-acetylneuraminate -> CoA + N-acetyl-9-O-acetylneuraminate + CMP; Homo sapiens [Baumann 2015]
- acetyl-CoA + CMP-N-acetylneuraminic acid -> CoA + CMP-N-acetyl-9-O-acetyl-neuraminate (the CMP-N-acetyl-neuraminic acid and acetyl-CoA transporters are critical components for the O-acetylation of CMPNeu5Ac in Golgi lumen, with specific inhibition of either transporter leading to a reduction in the formation of CMP-5-N-acetyl-9-O-acetyl-neuraminic acid, O-acetylation in human colon Golgi vesicles is regulated by the concentration of CMP-Neu5Ac and AcCoA in the lumen, both being under the control of specific transport proteins, overview); Homo sapiens [Shen 2004b]
- acetyl-CoA + ganglioside GD3 -> CoA + 9'-O-acetyl-ganglioside GD3; Homo sapiens [Cavdarli 2020]
- acetyl-CoA + N-acetyl-9-O-acetylneuraminate => N-acetyl-7,9-O-diacetylneuraminate; Homo sapiens [Barnard 2019]
- acetyl-CoA + N-acetylneuraminate -> CoA + N-acetyl-7-O-acetylneuraminate; Homo sapiens, Cavia porcellus, Escherichia coli, Rattus norvegicus, Bos taurus, Campylobacter jejuni [Mandal 2008, Srinivasan 2008]
- acetyl-CoA + N-acetylneuraminate -> CoA + N-acetyl-9-O-acetylneuraminate; Homo sapiens [Mandal 2008]
- acetyl-CoA + N-acetylneuraminate => CoA + N-acetyl-9-O-acetylneuraminate; Homo sapiens [Barnard 2019]
- acetyl-CoA + N-acetylneuraminic acid -> CoA + N-acetyl-9-O-acetyl-neuraminate; Streptococcus sp., Escherichia coli [Lewis 2006]
- acetyl-CoA + N-acetylneuraminic acid -> CoA + N-acetyl-9-O-acetyl-neuraminate (product: no 7-O-acetylation); Campylobacter jejuni [Houliston 2006]
- acetyl-CoA + N-acetylneuraminic acid -> CoA + N-acetyl-O-acetyl-neuraminate (product: the 9-O-acetyl neuraminic acid is the main product, but small amounts of 7-O-acetylated neuraminic acid are also detected, oligo-O-acetylated species are 5-N-acetyl-8,9-di-O-acetylneuraminic acid and 5-N-acetyl-7,8,9-tri-O-acetylneuraminic acid, acids, but neither 5-N-acetyl-7,8-di-O-acetylneuraminic acid nor 5-N-acetyl-7,9-di-O-acetylneuraminic acid are formed, in microsomes, a migrase is involved catalysing the rapid migration of O-acetyl groups along the glycerol side chain, subsequently followed by the transfer of another acetyl group, facilitating the formation of 5-N-acetyl-7,8,9-tri-O-acetylneuraminic acid, overview); Homo sapiens [Shen 2004a]
- acetyl-CoA + N-acetylneuraminic acid -> CoA + N-acetyl-O-acetyl-neuraminate (the level of free cytosolic Neu5,9Ac2 in human colon is regulated by the relative activity of the cytosolic sialate-O-acetylesterase; product: mono- and oligoacetylated products, overview); Homo sapiens [Shen 2004a]
- acetyl-CoA + sialic acid -> CoA + N-acetyl-7-O(or 9-O-)-acetylneuraminate; Bos taurus, Equus caballus, Homo sapiens, Rattus norvegicus [Schauer 1970a, Schauer 1970b, Corfield 1976, Schauer 1971, Shi 1998, Shen 2002, Butor 1993, Vandamme-Feldhaus 1998]
- acetyl-CoA + sialic acid -> CoA + N-acetyl-7-O(or 9-O-)-acetylneuraminate (pathway, overview); Rattus norvegicus, Sus scrofa, Bos taurus, Oryctolagus cuniculus, Equus caballus, Asteroideae [Schauer 1987, Diaz 1989]
- acetyl-CoA + sialic acid -> CoA + N-acetyl-7-O(or 9-O-)-acetylneuraminate (sialic acid distribution, overview); Rattus norvegicus, Sus scrofa, Bos taurus, Oryctolagus cuniculus, Equus caballus, Asteroideae [Schauer 1987]

Substrates and products:
- reaction affords the transport of the acetyl group by a translocase across the Golgi membrane, followed by the enzymatic transfer of the acetyl group onto sialic acid in the Golgi lumen; Bos taurus [Vandamme-Feldhaus 1998]
- substrate specificity, overview, NeuAcalpha-2,3-Galalpha-1,4-Glc-6-(5-fluorescein-carboxamido)-hexanoic acid succimidyl ester is a poor substrate; Campylobacter jejuni [Houliston 2006]
- substrate specificity, overview, no involvement of an isomerase in the migration of O-acetyl groups within the sialic acid side chain, at pH 9.5 in buffer only, a significant proportion of Neu5,7Ac2 is converted non-enzymatically to Neu5,9Ac within 15 min; Bos taurus [Lrhorfi 2007]
- the O-acetyl groups at C7 show the ability to migrate to C9 during extended periods of storage; Homo sapiens [Shen 2004a]
- while the N-terminal luminal domain of CASD1 displays the characteristic fold of an esterase, it does not appear to function as such, no esterase activity with synthetic acetylesterase substrate 4-nitrophenyl acetate nor towards natural O-acetylated sialoglycoconjugates. In vitro SOAT activity of recombinant soluble enzyme sCASD1; Homo sapiens [Baumann 2015]
- acetyl-CoA + 5-N-acetylneuraminic acid -> CoA + 5-N-acetyl-7-O-acetyl-neuraminate; Cavia porcellus, Mus musculus, Rattus norvegicus, Bos taurus, Equus caballus [Tiralongo 2004]
- acetyl-CoA + 5-N-acetylneuraminic acid -> CoA + 5-N-acetyl-8-O-acetyl-neuraminate; Cavia porcellus, Mus musculus, Rattus norvegicus, Bos taurus, Equus caballus [Tiralongo 2004]
- acetyl-CoA + 5-N-acetylneuraminic acid -> CoA + 5-N-acetyl-9-O-acetyl-neuraminate; Cavia porcellus, Mus musculus, Rattus norvegicus, Bos taurus, Equus caballus [Tiralongo 2004]
- acetyl-CoA + alpha-2,3-sialyllactose -> ?; Homo sapiens [Shen 2002]
- acetyl-CoA + alpha-2,6-sialyllactose -> ?; Homo sapiens [Shen 2002]
- acetyl-CoA + CMP-5-N-acetylneuraminate -> CoA + CMP-5-N-acetyl-9-O-acetyl-neuraminate; Homo sapiens [Shen 2002]
- acetyl-CoA + CMP-5-N-acetylneuraminic acid -> CoA + CMP-5-N-acetyl-7-O-acetyl-neuraminate; Homo sapiens [Tiralongo 2004]
- acetyl-CoA + CMP-5-N-acetylneuraminic acid -> CoA + CMP-5-N-acetyl-8-O-acetyl-neuraminate; Homo sapiens [Tiralongo 2004]
- acetyl-CoA + CMP-5-N-acetylneuraminic acid -> CoA + CMP-5-N-acetyl-9-O-acetyl-neuraminate (product: 9-O-acetyl sialic acids may occur via isomeriaztion of 7-O-acetyl sialic acids); Homo sapiens [Tiralongo 2004]
- acetyl-CoA + CMP-N-acetyl-neuraminate -> CoA + CMP-9-O-acetyl-N-acetylneuraminate; Homo sapiens [Shen 2002]
- acetyl-CoA + CMP-N-acetylneuraminate -> CoA + N-acetyl-9-O-acetylneuraminate + CMP (the N-terminal luminal domain of CASD1 demonstrate sialate 9-O-acetyltransferase activity, transfer of acetyl groups from acetyl-coenzyme A to CMP-activated sialic acid and formation of a covalent acetyl-enzyme intermediate); Homo sapiens [Baumann 2015]
- acetyl-CoA + CMP-N-acetylneuraminic acid -> CoA + CMP-N-acetyl-7-O-acetyl-neuraminate (free acids or proteins as substrates); Homo sapiens [Shen 2004a]
- acetyl-CoA + CMP-N-acetylneuraminic acid -> CoA + CMP-N-acetyl-7-O-acetylneuraminic acid; Homo sapiens [Mandal 2008]
- acetyl-CoA + CMP-N-acetylneuraminic acid -> CoA + CMP-N-acetyl-9-O-acetyl-neuraminate (best substrate; product: the 9-O-acetylsialic acid is the main product); Bos taurus [Lrhorfi 2007]
- acetyl-CoA + CMP-N-acetylneuraminic acid -> CoA + CMP-N-acetyl-9-O-acetyl-neuraminate (free acids or proteins as substrates); Homo sapiens [Shen 2004a]
- acetyl-CoA + CMP-N-acetylneuraminic acid -> CoA + CMP-N-acetyl-9-O-acetyl-neuraminate (product: the 9-O-acetylsialic acid is the main product); Homo sapiens [Shen 2004b]
- acetyl-CoA + colominic acid -> CoA + ?; Escherichia coli [Srinivasan 2008]
- acetyl-CoA + endogenous sialic acid -> CoA + N-acetyl-7-O-acetylneuraminic acid; Homo sapiens [Mandal 2008]
- acetyl-CoA + ganglioside GD1a -> CoA + O-acetyl-ganglioside GD1a (i.e. Neu5Acalpha(2->3)Galbeta(1->3)GalNAcbeta(1->4)(Neu5Acalpha(2->3))Galbeta(1->4)Glcbeta(1-1')-ceramide); Campylobacter jejuni, Campylobacter jejuni ATCC 43446 [Yanguas-Casas 2019]
- acetyl-CoA + ganglioside GD1b -> ? (i.e. Galbeta1-3GalNAcbeta(1->4)(Neu5Acalpha(2->8)Neu5Acalpha(2->3))Galbeta(1-4)Glcbeta(1->1')ceramide); Campylobacter jejuni, Campylobacter jejuni ATCC 43446 [Yanguas-Casas 2019]
- acetyl-CoA + ganglioside GD3 -> CoA + ganglioside 9-O-acetyl-GD3; Homo sapiens [Mandal 2008]
- acetyl-CoA + ganglioside GD3-FCHASE -> CoA + 9-O-acetyl-ganglioside GD3-FCHASE; Campylobacter jejuni, Campylobacter jejuni ATCC 43446 [Yanguas-Casas 2019]
- acetyl-CoA + ganglioside GT1b -> CoA + Ac-O-Neu5Acalpha(2->3)Galbeta(1->3)GalNAcbeta(1->4)(Neu5Acalpha(2->8)Neu5Acalpha(2->3)Galbeta(1->4)Glcbeta(1->1')ceramide + Neu5Acalpha(2->3)Galbeta(1->)3GalNAcbeta(1->4)(Ac-O-Neu5Acalpha(2->8)Neu5Acalpha(2->3)Galbeta(1->4)Glcbeta(1-1')ceramide + Ac-O-Neu5Acalpha(2->3)Galbeta(1->3)GalNAcbeta(1->4)(Ac-O-Neu5Acalpha(2->8)Neu5Acalpha(2->3))Galbeta(1->4)Glcbeta(1->1')ceramide (i.e. Neu5Acalpha(2->3)Galbeta(1->3)GalNAcbeta(1->4)(Neu5Acalpha(2->8))Neu5Acalpha(2->3)Galbeta(1->4)Glcbeta(1->1')ceramide); Campylobacter jejuni, Campylobacter jejuni ATCC 43446 [Yanguas-Casas 2019]
- acetyl-CoA + ganglioside PrGD1b -> ? (i.e. Galbeta(1->3)GalNAcbeta(1->4)(O-propionyl-O-Neu5Acalpha(2->8))Neu5Acalpha(2->3)Galbeta(1->4)Glcbeta(1->1')ceramide); Campylobacter jejuni, Campylobacter jejuni ATCC 43446 [Yanguas-Casas 2019]
- acetyl-CoA + GD3 ganglioside -> CoA + 9'-O-acetyl-GD3 ganglioside; Homo sapiens [Baumann 2015]
- acetyl-CoA + N-acetyl-9-O-acetylneuraminate => N-acetyl-7,9-O-diacetylneuraminate; Homo sapiens [Barnard 2019]
- acetyl-CoA + N-acetylneuraminate -> CoA + N-acetyl-7-O(or 9-O-)-acetylneuraminate; Rattus norvegicus, Sus scrofa, Bos taurus, Oryctolagus cuniculus, Equus caballus, Asteroideae, Homo sapiens [Schauer 1987, Schauer 1970a, Corfield 1976, Shi 1998, Shen 2002]
- acetyl-CoA + N-acetylneuraminate -> CoA + N-acetyl-7-O(or 9-O-)-acetylneuraminate (acetylneuraminate bound to sialic acids); Rattus norvegicus [Diaz 1989]
- acetyl-CoA + N-acetylneuraminate -> CoA + N-acetyl-7-O(or 9-O-)-acetylneuraminate (free acetylneuraminate); Rattus norvegicus [Diaz 1989]
- acetyl-CoA + N-acetylneuraminate -> CoA + N-acetyl-7-O(or 9-O-)-acetylneuraminate (free acetylneuraminate; product: N-acetyl-7(8)-mono-O-acetyl- and N-acetyl-7,8-di-O-acetylneuraminate); Bos taurus [Schauer 1971]
- acetyl-CoA + N-acetylneuraminate -> CoA + N-acetyl-7-O(or 9-O-)-acetylneuraminate (free acetylneuraminate; product: few N-acetyl-O-acetylneuraminate bound to cytosolic glycoproteins, some bound to microsomes); Bos taurus [Schauer 1970b]
- acetyl-CoA + N-acetylneuraminate -> CoA + N-acetyl-7-O(or 9-O-)-acetylneuraminate (glycosidically bound N-acetylneuraminate); Rattus norvegicus [Diaz 1989]
- acetyl-CoA + N-acetylneuraminate -> CoA + N-acetyl-7-O(or 9-O-)-acetylneuraminate (glycosidically bound N-acetylneuraminate, alpha2-6 linked); Rattus norvegicus [Butor 1993]
- acetyl-CoA + N-acetylneuraminate -> CoA + N-acetyl-7-O(or 9-O-)-acetylneuraminate (glycosidically bound N-acetylneuraminate; product: N-acetyl-7(8)-mono-O-acetyl- and N-acetyl-7,8-di-O-acetylneuraminate); Bos taurus [Schauer 1971]
- acetyl-CoA + N-acetylneuraminate -> CoA + N-acetyl-7-O(or 9-O-)-acetylneuraminate (glycosidically bound N-acetylneuraminate; product: O-acetylation at position 7, 9-O-acetylated product appears after migration of the acetyl group from position 7 to 9); Bos taurus [Vandamme-Feldhaus 1998]
- acetyl-CoA + N-acetylneuraminate -> CoA + N-acetyl-7-O(or 9-O-)-acetylneuraminate (the membrane-bound enzyme acts on endogenous, glycoprotein-bound N-acetyl- and N-glycolylneuraminic acids, the soluble enzyme acts on exogenous non-glycosidically bound N-acetyl- and N-glycolylneuraminic acids); Bos taurus [Corfield 1976]
- acetyl-CoA + N-acetylneuraminate => CoA + N-acetyl-9-O-acetylneuraminate; Homo sapiens [Barnard 2019]
- acetyl-CoA + N-acetylneuraminic acid -> CoA + N-acetyl-9-O-acetyl-neuraminate (product: the 9-O-acetylsialic acid is the main product); Bos taurus [Lrhorfi 2007]
- acetyl-CoA + N-glycolylneuraminate -> ?; Bos taurus [Corfield 1976]
- acetyl-CoA + Neu5Acalpha2-8Neu5Acalpha2-3Galbeta1-4Glc-[6-(5-fluorescein-carboxamido)-hexanic acid succimidylester] -> CoA + ? (the O-acetylation reaction is also followed by real time NMR spectroscopy showing preferred incorporation of the acetyl group at C-9 of alpha2-8-linked Sia); Campylobacter jejuni [Srinivasan 2008]
- acetyl-CoA + NeuAcalpha-2,3-Galbeta-1,4-Glc-6-(5-fluorescein-carboxamido)-hexanoic acid succimidyl ester -> ? (the enzyme catalyzes the transfer of O-acetyl groups onto oligosaccharide-bound sialic acid, with a high specificity for terminal alpha2,8-linked residues, usage of 6-(5-fluorescein-carboxamido)-hexanoic acid succimidyl ester-labeled oligosaccharides); Campylobacter jejuni [Houliston 2006]
- acetyl-CoA + NeuAcalpha-2,8-NeuAcalpha-2,3-Galbeta-1,4-Glc-6-(5-fluorescein-carboxamido)-hexanoic acid succimidyl ester -> ? (the enzyme catalyzes the transfer of O-acetyl groups onto oligosaccharide-bound sialic acid, with a high specificity for terminal alpha2,8-linked residues, usage of 6-(5-fluorescein-carboxamido)-hexanoic acid succimidyl ester-labeled oligosaccharides); Campylobacter jejuni [Houliston 2006]
- acetyl-CoA + NeuAcalpha-2,8-NeuAcalpha-2,8-NeuAcalpha-2,3-Galbeta-1,4-Glc-6-(5-fluorescein-carboxamido)-hexanoic acid succimidyl ester -> ? (the enzyme catalyzes the transfer of O-acetyl groups onto oligosaccharide-bound sialic acid, with a high specificity for terminal alpha2,8-linked residues, usage of 6-(5-fluorescein-carboxamido)-hexanoic acid succimidyl ester-labeled oligosaccharides); Campylobacter jejuni [Houliston 2006]
- CMP-N-acetylneuraminic acid + acetyl-CoA -> CoA + CMP-5-N-acetyl-9-O-acetyl neuraminic acid; Bos taurus [Lrhorfi 2007]
- N-acetylneuraminic acid + acetyl-CoA -> CoA + 5-N-acetyl-9-O-acetyl neuraminic acid; Bos taurus [Lrhorfi 2007]

Cofactors:
- acetyl-CoA; Homo sapiens, Bos taurus, Streptococcus sp., Escherichia coli, Cavia porcellus, Mus musculus, Rattus norvegicus, Equus caballus, Campylobacter jejuni [Shen 2004a, Shen 2004b, Lrhorfi 2007, Lewis 2006, Tiralongo 2004, Mandal 2008, Srinivasan 2008, Baumann 2015]

Metals and ions:
- the enzyme is not affected Mn2+, Ca2+, and Mg2+; Bos taurus [Lrhorfi 2007]
- EDTA (assay with 25 mM); Escherichia coli [Srinivasan 2008]
- K+; Homo sapiens [Mandal 2008]
- KCl (activates, optimally at 50 mM for the solubilized enzyme and at 70 mM for the membrane-bound enzyme, 80% inhibition at 500 mM); Bos taurus [Lrhorfi 2007]
- KCl (optimum activity at 50 mM); Bos taurus [Lrhorfi 2007]
- Mg2+; Homo sapiens [Mandal 2008]
- Mg2+ (10 mM); Campylobacter jejuni [Srinivasan 2008]

Activators (+):
- membrane integrity is required; Cavia porcellus, Mus musculus, Homo sapiens, Rattus norvegicus, Bos taurus, Equus caballus [Tiralongo 2004]
- 2-mercaptoethanol (slightly activates); Bos taurus [Vandamme-Feldhaus 1998]
- acetic acid anhydride (activates); Bos taurus [Vandamme-Feldhaus 1998]
- dithiothreitol (slightly activates); Bos taurus [Vandamme-Feldhaus 1998]
- DTT; Campylobacter jejuni [Srinivasan 2008]

Inhibitors (-):
- no inhibition by AMP, CMP, EDTA and DTT; Bos taurus [Lrhorfi 2007]
- no inhibition by MgCl2, CaCl2, MnCl2; Bos taurus [Corfield 1976]
- 4,4'-diisothiocyanatostilbene-2,2'-disulfonic acid (inhibition of O-acetylation in vivo through inhibition of Golgi substrate transporter proteins); Homo sapiens [Shen 2004b]
- CMP; Homo sapiens [Shen 2004b, Mandal 2008]
- CoA; Homo sapiens, Bos taurus, Equus caballus, Rattus norvegicus [Shen 2002, Tiralongo 2004]
- CoA (competitive inhibitor; strong product inhibition); Bos taurus [Lrhorfi 2007]
- CoA (concentration-dependent); Bos taurus [Vandamme-Feldhaus 1998]
- CoA (inhibition of membrane-bound enzyme); Bos taurus [Corfield 1976]
- CoA (inhibition of transfer to endogenous acceptors, no inhibition of transfer from acetyl intermediate to free acetylneuraminate); Rattus norvegicus [Diaz 1989]
- CoA (product inhibition); Homo sapiens [Shen 2004b]
- coenzyme A; Homo sapiens [Mandal 2008]
- Cu2+; Bos taurus [Vandamme-Feldhaus 1998]
- diethyl dicarbonate; Bos taurus, Rattus norvegicus [Schauer 1970a, Diaz 1989]
- diethyl dicarbonate (inhibits intramolecular migration of the acetyl group from position 7 to 9); Bos taurus [Vandamme-Feldhaus 1998]
- iodoacetate; Bos taurus [Corfield 1976]
- KCl (activates, optimally at 50 mM, 80% inhibition at 500 mM); Bos taurus [Lrhorfi 2007]
- methylamine (slightly); Bos taurus [Vandamme-Feldhaus 1998]
- N-Acetylimidazole; Bos taurus [Vandamme-Feldhaus 1998]
- N-bromosuccinimide; Bos taurus, Rattus norvegicus [Schauer 1970a, Diaz 1989]
- N-bromosuccinimide (slightly); Bos taurus [Vandamme-Feldhaus 1998]
- NaCl (50% inhibition at 50 mM); Bos taurus [Lrhorfi 2007]
- p-chloromercuribenzoate; Bos taurus [Corfield 1976, Vandamme-Feldhaus 1998]
- Triton X-100 (above 0.02%); Bos taurus, Rattus norvegicus [Schauer 1970a, Diaz 1989, Vandamme-Feldhaus 1998]
- Triton X-100 (no inhibition); Bos taurus [Corfield 1976]
- Zn2+; Bos taurus [Vandamme-Feldhaus 1998]
- Zn2+ (50% inhibition at 1 mM); Bos taurus [Lrhorfi 2007]
- ZnCl2 (50% inhibition at 1 mM); Bos taurus [Lrhorfi 2007]

Ki:
- 0.00074 mM for CoA; Rattus norvegicus [Diaz 1989]
- 0.0112 mM for CoA; Bos taurus [Vandamme-Feldhaus 1998]
- 0.0119 mM for CoA; Homo sapiens [Shen 2002]
- 0.02 mM for CoA; Bos taurus [Lrhorfi 2007]
- 0.02 mM for CoA (pH 7.5, 37°C, microsome-bound enzyme); Bos taurus [Lrhorfi 2007]
- 0.56 mM for CoA; Bos taurus [Corfield 1976]

KM:
- kinetics for the solubilized and the membrane-bound enzyme at different conditions, overview; Bos taurus [Lrhorfi 2007]
- 0.0016 mM for acetyl-CoA (pH 7.0, 37°C); Bos taurus [Tiralongo 2004]
- 0.00163 mM for acetyl-CoA; Bos taurus [Vandamme-Feldhaus 1998]
- 0.0028 mM for acetyl-CoA (cosubstrate glycosidically bound N-acetylneuraminate); Rattus norvegicus [Diaz 1989]
- 0.0029 mM for acetyl-CoA (pH 7.0, 22°C); Rattus norvegicus [Tiralongo 2004]
- 0.00292 mM for acetyl-CoA (average Km value of patients suffering from acute lymphoblastic leukaemia, Vmax: 21.04 pmol/mg/min); Homo sapiens [Mandal 2008]
- 0.00316 mM for acetyl-CoA (average Km value of healthy patients, Vmax: 6.32 pmol/mg/min); Homo sapiens [Mandal 2008]
- 0.0036 mM for acetyl-CoA (pH 5.6, 30°C); Cavia porcellus [Tiralongo 2004]
- 0.0061 mM for acetyl-CoA; Homo sapiens [Shen 2002]
- 0.0061 mM for acetyl-CoA (pH 7.0, 37°C); Homo sapiens [Tiralongo 2004]
- 0.0073 mM for CMP-N-acetylneuraminic acid (pH 6.5, 37°C, solubilized enzyme); Bos taurus [Lrhorfi 2007]
- 0.008 mM for acetyl-CoA (pH 6.5, 37°C, solubilized enzyme); Bos taurus [Lrhorfi 2007]
- 0.0084 mM for acetyl-CoA; Bos taurus [Lrhorfi 2007]
- 0.01 mM for acetyl-CoA (cytosolic enzyme); Bos taurus [Corfield 1976]
- 0.0321 mM for acetyl-CoA (pH 6.6, 37°C); Equus caballus [Tiralongo 2004]
- 0.059 mM for CMP-5-N-acetyl-neuraminate; Homo sapiens [Shen 2002]
- 0.0592 mM for CMP-5-N-acetylneuraminic acid (pH 7.0, 37°C); Homo sapiens [Tiralongo 2004]
- 0.12 mM for acetyl-CoA (membrane-bound enzyme); Bos taurus [Corfield 1976]
- 0.1285 mM for CMP-N-acetylneuraminic acid; Bos taurus [Lrhorfi 2007]
- 0.1385 mM for N-acetylneuraminic acid; Bos taurus [Lrhorfi 2007]
- 0.39 mM for N-glycolylneuraminate (cytosolic enzyme); Bos taurus [Corfield 1976]
- 0.5 mM for N-acetylneuraminate (cytosolic enzyme); Bos taurus [Corfield 1976]

References:
[Schauer 1987] Schauer, R. Sialic acids: metabolism of O-acetyl groups (1987), Methods Enzymol., 138, 611-626.
[Schauer 1970a] Schauer, R. Biosynthesis of N-acetyl-O-acetylneuraminic acids. I. Incorporation of (14C) acetate into sections of the submaxillary salivary gland of ox and horse (1970), Hoppe-Seyler's Z. Physiol. Chem., 351, 595-602.
[Schauer 1970b] Schauer, R. Biosynthesis of N-acetyl-O-acetylneuraminic acids. II. Substrate and intracellular localization of bovine acetyl-coenzyme A: N-acetylneuraminate-7- and 8-O-acetyltransferase (1970), Hoppe-Seyler's Z. Physiol. Chem., 351, 749-758.
[Diaz 1989] Diaz, S.; Higa, H.H.; Varki, A. Glycoprotein sialate 7(9)-O-acetyltransferase from rat liver Golgi vesicles (1989), Methods Enzymol., 179, 416-422.
[Corfield 1976] Corfield, A.P.; Ferreira do Amarral, C.; Wember, M.; Schauer, R. The metabolism of O-acyl-N-acylneuraminic acids. Biosynthesis of O-acylated sialic acids in bovine and equine submandibular glands (1976), Eur. J. Biochem., 68, 597-610.
[Schauer 1971] Schauer, R.M.; Wember, M. Hydroxylation and O-acetylation of N-acetylneuraminic acid bound to glycoproteins of isolated subcellular membranes from porcine and bovine submaxillary glands (1971), Hoppe-Seyler's Z. Physiol. Chem., 352, 1282-1290.
[Shi 1998] Shi, W.X.; Chammas, R.; Varki, A. Induction of sialic acid 9-O-acetylation by diverse gene products: implications for the expression cloning of sialic acid O-acetyltransferases (1998), Glycobiology, 8, 199-205.
[Shen 2002] Shen, Y.; Tiralongo, J.; Iwersen, M.; Sipos, B.; Kalthoff, H.; Schauer, R. Characterization of the sialate-7(9)-O-acetyltransferase from the microsomes of human colonic mucosa (2002), Biol. Chem., 383, 307-317.
[Butor 1993] Butor, C.; Diaz, S.; Varki, A. High level O-acetylation of sialic acids on N-linked oligosaccharides of rat liver membranes. Differential subcellular distribution of 7- and 9-O-acetyl groups and of enzymes involved in their regulation (1993), J. Biol. Chem., 268, 10197-10206.
[Vandamme-Feldhaus 1998] Vandamme-Feldhaus, V.; Schauer, R. Characterization of the enzymic 7-O-acetylation of sialic acids and evidence for enzymic O-acetyl migration from C-7 to C-9 in bovine submandibular gland (1998), J. Biochem., 124, 111-121.
[Shen 2004a] Shen, Y.; Kohla, G.; Lrhorfi, A.L.; Sipos, B.; Kalthoff, H.; Gerwig, G.J.; Kamerling, J.P.; Schauer, R.; Tiralongo, J. O-acetylation and de-O-acetylation of sialic acids in human colorectal carcinoma (2004), Eur. J. Biochem., 271, 281-290.
[Shen 2004b] Shen, Y.; Tiralongo, J.; Kohla, G.; Schauer, R. Regulation of sialic acid O-acetylation in human colon mucosa (2004), Biol. Chem., 385, 145-152.
[Lrhorfi 2007] Lrhorfi, L.A.; Srinivasan, G.V.; Schauer, R. Properties and partial purification of sialate-O-acetyltransferase from bovine submandibular glands (2007), Biol. Chem., 388, 297-306.
[Lewis 2006] Lewis, A.L.; Hensler, M.E.; Varki, A.; Nizet, V. The group B streptococcal sialic acid O-acetyltransferase is encoded by neuD, a conserved component of bacterial sialic acid biosynthetic gene clusters (2006), J. Biol. Chem., 281, 11186-11192.
[Houliston 2006] Houliston, R.S.; Endtz, H.P.; Yuki, N.; Li, J.; Jarrell, H.C.; Koga, M.; van Belkum, A.; Karwaski, M.F.; Wakarchuk, W.W.; Gilbert, M. Identification of a sialate O-acetyltransferase from Campylobacter jejuni: demonstration of direct transfer to the C-9 position of terminal alpha-2,8-linked sialic acid (2006), J. Biol. Chem., 281, 11480-11486.
[Tiralongo 2004] Tiralongo, J.; Schauer, R. The enigma of enzymatic sialic acid O-acetylation (2004), Trends Glycosci. Glycotechnol., 16, 1-15.
[Mandal 2008] Mandal, C.; Srinivasan, G.V.; Chowdhury, S.; Chandra, S.; Mandal, C.; Schauer, R.; Mandal, C. High level of sialate-O-acetyltransferase activity in lymphoblasts of childhood acute lymphoblastic leukaemia (ALL): enzyme characterization and correlation with disease status (2008), Glycoconj. J., 26, 57-73.
[Srinivasan 2008] Srinivasan, G.V.; Schauer, R. Assays of sialate-O-acetyltransferases and sialate-O-acetylesterases (2008), Glycoconj. J., 26, 935-944.
[Weiman 2009] Weiman, S.; Dahesh, S.; Carlin, A.F.; Varki, A.; Nizet, V.; Lewis, A.L. Genetic and biochemical modulation of sialic acid O-acetylation on group B Streptococcus: phenotypic and functional impact (2009), Glycobiology, 19, 1204-1213.
[Arming 2011] Arming, S.; Wipfler, D.; Mayr, J.; Merling, A.; Vilas, U.; Schauer, R.; Schwartz-Albiez, R.; Vlasak, R. The human Cas1 protein: a sialic acid-specific O-acetyltransferase? (2011), Glycobiology, 21, 553-564.
[Baumann 2015] Baumann, A.M.; Bakkers, M.J.; Buettner, F.F.; Hartmann, M.; Grove, M.; Langereis, M.A.; de Groot, R.J.; Muehlenhoff, M. 9-O-Acetylation of sialic acids is catalysed by CASD1 via a covalent acetyl-enzyme intermediate (2015), Nature Commun., 6, 7673.
[Cavdarli 2020] Cavdarli, S.; Delannoy, P.; Groux-Degroote, S. O-acetylated gangliosides as targets for cancer immunotherapy (2020), Cells, 9, 741 .
[Barnard 2019] Barnard, K.N.; Wasik, B.R.; LaClair, J.R.; Buchholz, D.W.; Weichert, W.S.; Alford-Lawrence, B.K.; Aguilar, H.C.; Parrish, C.R. Expression of 9-O- and 7,9-O-acetyl modified sialic acid in cells and their effects on influenza viruses (2019), mBio, 10, e02490-19 .
[Yanguas-Casas 2019] Yanguas-Casas, N.; Ojalvo-Sanz, A.C.; Martinez-Vazquez, A.; Goneau, M.F.; Gilbert, M.; Nieto-Sampedro, M.; Romero-Ramirez, L. Neurostatin and other O-acetylated gangliosides show anti-neuroinflammatory activity involving the NFkappaB pathway (2019), Toxicol. Appl. Pharmacol., 377, 114627 .